Reaction: Ferulate <-> CO2 + 4-Vinylguaiacol (SABIO-RK)

Lactobacillus plantarum: carboxy-lyases (EC 4.1.1), padA (F9ULL2). Source: Characterization of the p-coumaric acid decarboxylase from Lactobacillus plantarum CECT 748(T) (PMID 18416556).
  - Ferulate => 4-Vinylguaiacol + CO2; rate law Michaelis-Menten; recombinant; pH 6.5, 30 °C; concentration(unknown compound) 9e-05 mg/ml, Vmax 1.5e-05 mol s^-1 g^-1, concentration(Ferulate) 0.000125 to 0.048 M, Km(Ferulate) 8e-05 M